STX4 (Homo sapiens): relations recorded in Comparative Toxicogenomics Database
Pathway Commons computed the links between genes from records about chemicals. Many just mean that two genes share a chemical or a treatment in the cited papers.

STX4 has its expression controlled by INS [PMID 28628672].
STX4 is affected by (-)-epigallocatechin 3-gallate [PMID 22079256]; 2,3,7,8-tetrachlorodibenzodioxine [PMID 20106945]; 3-isobutyl-1-methyl-7H-xanthine [PMID 28628672]; Bisphenol B [PMID 34186270]; FR900359 [PMID 37730182]; N(alpha)-methyl-L-tryptophan [PMID 31054353]; Resveratrol [PMID 23557933]; aflatoxin B1 [PMID 27153756]; all-trans-retinoic acid [PMID 33167477]; bisphenol F [PMID 28628672, 34186270]; caffeine [PMID 35688186]; copper(II) sulfate [PMID 19549813]; dexamethasone [PMID 28628672]; indometacin [PMID 28628672]; ivermectin [PMID 32959892]; perfluorooctanoic acid [PMID 26879310]; phenobarbital [PMID 19159669]; potassium chromate [PMID 22079256]; sarin [PMID 19522546]; temozolomide [PMID 31758290]; thimerosal [PMID 27188386]; urethane [PMID 28818685]; valproic acid [PMID 19101580, 23179753, 27188386].